# nonpolar-amino-acid-transporting ATPase
KEGG ortholog K10822
EC: 7.4.2.2
